# 2-[(2-aminoethylcarbamoyl)methyl]-2-hydroxybutanedioate:L-2,3-diaminopropanoate ligase {2-[(L-alanin-3-ylcarbamoyl)methyl]-3-(2-aminoethylcarbamoyl)-2-hydroxypropanoate-forming}
KEGG reaction R12311

Equation
ATP + 2-[(2-Aminoethylcarbamoyl)methyl]-2-hydroxybutanedioate + L-2,3-Diaminopropanoate <=> AMP + Diphosphate + 2-[(L-Alanin-3-ylcarbamoyl)methyl]-3-(2-aminoethylcarbamoyl)-2-hydroxypropanoate

Compounds
- ATP (C00002, C10H16N5O13P3)
- Diphosphate (C00013, H4P2O7)
- AMP (C00020, C10H14N5O7P)
- L-2,3-Diaminopropanoate (C03401, C3H8N2O2)
- 2-[(2-Aminoethylcarbamoyl)methyl]-2-hydroxybutanedioate (C22073, C8H14N2O6)
- 2-[(L-Alanin-3-ylcarbamoyl)methyl]-3-(2-aminoethylcarbamoyl)-2-hydroxypropanoate (C22074, C11H20N4O7)

Pathways
- Biosynthesis of various siderophores (map00975)
- Metabolic pathways (map01100)
- Biosynthesis of secondary metabolites (map01110)

Modules
- Staphyloferrin B biosynthesis, L-serine => staphyloferrin B (M00875)

Enzymes
- 2-[(L-alanin-3-ylcarbamoyl)methyl]-3-(2-aminoethylcarbamoyl)-2-hydroxypropanoate synthase (EC 6.3.2.55)

Orthologs
- 2-[(L-alanin-3-ylcarbamoyl)methyl]-3-(2-aminoethylcarbamoyl)-2-hydroxypropanoate/diaminobutyryl-citryl-ethanolamine synthase (sbnF, acsC, K23374)
